Cysteine Metabolism in Lactococcus lactis
Subsystem of OptFlux repository model iNF518, a genome-scale metabolic model of Lactococcus lactis. It holds 4 reactions and 4 genes.

1. cystathionine b lyase, EC 4.4.1.8
   L_Cystathionine + H2O -> L_Homocysteine + Ammonium + Pyruvate  (cytoplasm)
   Genes: llmg_1776

2. serine O acetyltransferase, EC 2.3.1.30
   Acetyl_CoA + L_Serine <-> O Acetyl L serine + Coenzyme_A  (cytoplasm)
   Genes: llmg_2042

3. cysteine synthase, EC 2.5.1.47, 2.5.1.65
   O Acetyl L serine + Hydrogen_sulfide -> Acetate + L_Cysteine + H  (cytoplasm)
   Genes: llmg_0508 or llmg_1775

4. Tryptophanase L cysteine, EC 4.4.1.1, 4.4.1.28, 4.4.1.8
   L_Cysteine + H2O -> Hydrogen_sulfide + Ammonium + Pyruvate  (cytoplasm)
   Genes: llmg_1776

Genes: llmg_0508, llmg_1775, llmg_1776, llmg_2042